Adaptation to macrophage killing by Talaromyces marneffei
Adaptation to macrophage killing by Talaromyces marneffei . Monsicha Pongpom, et al. Future Sci OA. 2017 Aug;3(3):FSO215. PMC5583664, Figure 1.

The DrkA and other histidine sensor kinases respond to the environment signals including stress from osmotic, oxidation and heat. The signal is transferred to the MAP kinase, SakA. After phosphorylation, SakA translocates into the nucleus where it interacts with the downstream effector AtfA or other unidentified transcription factors which activate the transcription of stress response genes. In addition to nuclear translocation, phosphorylated SakA may activate other molecules in the MAPK cascade in response to the stimuli.

Candidate Homo sapiens genes, from OCR of the figure and alias matching: MAPK3, SDS, MAPK9, MAPK8, MAPK11, MAPK1, MAPK12, MAPK14, TF, MAPK10, MAPK13
